Pathway figure: Perturbations of biochemical pathways for K
Paper: Proteomic Changes of Klebsiella pneumoniae in Response to Colistin Treatment and crrB Mutation-Mediated Colistin Resistance. Lang Sun, et al. Antimicrob Agents Chemother. 2020 Jun;64(6):e02200-19. PMC7269499, F3

Caption: Perturbations of biochemical pathways for K. pneumoniae ATCC BAA 2146 exposed to colistin, including gluconeogenesis (blue), the TCA cycle (purple), arginine biosynthesis (pink), enterobactin biosynthesis (yellow), porphyrin and chlorophyll metabolism (green), and ROS removal (orange). Notably, porphyrin and chlorophyll metabolism represents the biosynthesis of vitamin B12 but not chlorophyll. The colors of proteins correspond to their clusters (cluster 1, red; cluster 2, blue; cluster 3, orange; cluster 4, purple; unidentified, gray). The regulation of pathway reactions is presented as upregulation (green vector), downregulation (red segment), or no change (black vector). Data are shown in Data Set S4 in the supplemental material.
